No parent pathway detected (SBML model, repository ianara01/signalingpathway)

Organism: Homo sapiens

SBML generated from Reactome version 96 on 4/4/26, 9:02 PM using JSBML version 1.5.

Compartments: nucleoplasm GO:0005654

Species
- HIF-alpha [nucleoplasm]: symbol species_1234153; Reactome R-HSA-1234153; UniProt Q9Y2N7 HIF3A; UniProt Q99814 EPAS1; UniProt Q16665 HIF1A; Reactome R-MMU-1234153; Reactome R-RNO-1234153; Reactome R-CFA-1234153; Reactome R-BTA-1234153. Derived from a Reactome DefinedSet. This is a list of alternative entities, any of which can perform the given function
- ARNT [nucleoplasm]: symbol species_1234098; UniProt P27540 ARNT; Reactome R-HSA-1234098; Reactome R-MMU-1234098; Reactome R-RNO-1234098; Reactome R-CFA-1234098; Reactome R-CFA-1234098-2; Reactome R-CFA-1234098-3; Reactome R-BTA-1234098. Derived from a Reactome EntityWithAccessionedSequence. This is a protein
- HIF [nucleoplasm]: symbol species_1234130; Reactome R-HSA-1234130; UniProt Q9Y2N7 HIF3A; UniProt Q99814 EPAS1; UniProt P27540 ARNT; UniProt Q16665 HIF1A; Reactome R-MMU-1234130; Reactome R-RNO-1234130; Reactome R-CFA-1234130. Derived from a Reactome Complex. Here is Reactomes nested structure for this complex: (Q9Y2N7, Q99814, P27540, Q16665). Reactome uses a nested structure for complexes, which cannot be fully represented in SBML Level 3 Version 1 core

Reactions
1. HIF-alpha binds ARNT (HIF1-beta) forming HIF-alpha:ARNT: HIF-alpha [nucleoplasm] + ARNT [nucleoplasm] => HIF [nucleoplasm]
   Reactome R-HSA-1234171, PMID 9000051, PMID 8663540, PMID 7539918, PMID 14668441, PMID 9840812, PMID 21479871
   HIF-alpha (HIF1A, HIF2A (EPAS1, MOP2), HIF3A isoform 1) forms a heterodimer with ARNT (HIF1-beta) (Wang et al. 1995, Jiang et al. 1996, Hogenesch et al. 1997, Tian et al. 1997, Gu et al. 1998, Erbel et al. 2003, Heikkilä et al. 2011, Zhang et al. 2014, Kim et al. 2015).